alpha-Ribazole 5'-phosphate (cpd02904) in ModelSEED biochemistry

formula C14H17N2O7P, charge -2, mass 357.0; SMILES Cc1cc2ncn([C@H]3O[C@H](COP(=O)([O-])[O-])[C@@H](O)[C@H]3O)c2cc1C; InChIKey ZMRGXEJKZPRBPJ-SYQHCUMBSA-L

Synonyms: 5,6-dimethyl-1-(5-O-phosphonato-alpha-D-ribofuranosyl)-1H-benzimidazole; 5,6-dimethylbenzimidazolyl-alpha-ribotide; DMB-alpha-ribotide; DMB-ribose-5'-P; N1-(5'-phospho-alpha-D-ribosyl)-5,6-dimethylbenzimidazole; N1-(5-Phospho-alpha-D-ribosyl)-5,6-dimethylbenzimidazole; alpha-ribazole 5'-phosphate dianion; alpha-ribazole-5'-P

KEGG C04778; MetaCyc ALPHA-RIBAZOLE-5-P; ChEBI 57918; BiGG 5prdmbz

Formed in:
- Nicotinate ribonucleotide + Dimethylbenzimidazole <=> H+ + Niacin + alpha-Ribazole 5'-phosphate (rxn02897, EC 2.4.2.21)
- ATP + alpha-Ribazole <=> ADP + H+ + alpha-Ribazole 5'-phosphate (rxn41259)
Consumed in:
- H2O + alpha-Ribazole 5'-phosphate => Phosphate + alpha-Ribazole (rxn03150, EC 3.1.3.73)
- H+ + alpha-Ribazole 5'-phosphate + NAC => Nicotinate ribonucleotide + Dimethylbenzimidazole (rxn13861)
- alpha-Ribazole 5'-phosphate + Adenosylcobinamide-GDP <=> 2 H+ + GMP + adenosylcobalamin 5'-phosphate (rxn19319, EC 2.7.8.26)
- H+ + alpha-Ribazole 5'-phosphate + Coalpha-[alpha-(adenin-7-yl)]-Cobeta-adenosylcobamide <=> Adenosine + adenosylcobalamin 5'-phosphate (rxn57177)